A KEGG ortholog group

## Functional classification
* KEGG Orthology (KO) > Brite Hierarchies > Protein families: signaling and cellular processes > Transporters
* Transporters > Other transporters > Electrochemical potential-driven transporters

This ortholog is K+:H+ antiporter subunit KhtT.
KEGG ortholog K07228
Symbol: khtT

## Genes in model organisms
* Bacillus subtilis subsp. subtilis 168: khtT, yrvC
* Mycobacterium tuberculosis H37Rv: Rv3237c

## Cross-references
* COG: COG0490
* TC: 2.A.37.5

## References
* Wei Y et al. Mutational loss of a K+ and NH4+ transporter affects the growth and endospore formation of alkaliphilic Bacillus pseudofirmus OF4. J Bacteriol 185:5133-47 (2003) doi:10.1128/jb.185.17.5133-5147.2003
* Chandrangsu P et al. Methylglyoxal resistance in Bacillus subtilis: contributions of bacillithiol-dependent and independent pathways. Mol Microbiol 91:706-15 (2014) doi:10.1111/mmi.12489
* Fujisawa M et al. Modulation of the K+ efflux activity of Bacillus subtilis YhaU by YhaT and the C-terminal region of YhaS. FEMS Microbiol Lett 231:211-7 (2004) doi:10.1016/S0378-1097(03)00959-5
